Pathway figure: Antineoplastic mechanisms of ultrasound
Paper: Using the Promise of Sonodynamic Therapy in the Clinical Setting against Disseminated Cancers. Matthew Trendowski. Chemother Res Pract. 2015;2015:316015. PMC4562321, Figure 1
Possible Homo sapiens genes, matched automatically to the figure's text: BAK1, APAF1, CASP8, CASP6, CASP2, HTRA2, CASP4, CASP1, CASP9, CASP3, AIFM1, BID, CASP12, BAX, BCL2L1, CASP7, CASP5, CASP14, CASP10, TNFSF14, DIABLO

Caption: Antineoplastic mechanisms of ultrasound. (a) Microbubbles are unevenly stretched by ultrasonic waves, causing an unequal distribution of force known as inertial cavitation. Microbubbles oscillating in a stable motion reflect stable cavitation, while the expansion and contraction of microbubbles that are unequal and markedly exaggerated are indicative of inertial cavitation. Subsequent stress results in microbubble implosion, creating considerable amounts of energy. (b) The energy provided by the collapse of microbubbles potentiates the formation of sonoluminescent light within the cell. The light subsequently activates endogenous compounds within the cell that release ROS when returning to the ground state. (c) Many tumors rely on angiogenesis to sustain increased metabolic activity. Microbubbles can enter the tumor vasculature, and at sufficiently high amplitudes, ultrasound induces significant vascular damage, shutting down blood flow. The vessels develop and harbor hypoxic regions, causing oxidative stress; lack of nutrients and increased acidity induce apoptosis. In addition, malignant cells exposed to ultrasound often undergo apoptosis through the intrinsic pathway. Caspase-3 is upregulated by proteins such as Bax and Bak that integrate into the mitochondrial membrane, facilitating apoptotic signaling. It is important to note that sonosensitizers have been developed to significantly increase the efficacy of each mechanism. Images courtesy of [].
